Target: CLSTN3
Organism: Homo sapiens
Identifier: Q9BQT9
Protein name: Calsyntenin-3

Regulation collected from pathway and interaction resources:
NRXN1 (Neurexin-1) acts on CLSTN3 [CellChatDB, CellPhoneDB; PMID 32434929]
NRXN1 (Neurexin-1-beta) acts on CLSTN3 [CellChatDB, CellPhoneDB; PMID 32434929]
NRXN2 (Neurexin-2) acts on CLSTN3 [CellChatDB, CellPhoneDB; PMID 32434929]
NRXN2 (Neurexin-2-beta) acts on CLSTN3 [CellChatDB, CellPhoneDB; PMID 32434929]
NRXN3 (Neurexin-3-beta) acts on CLSTN3 [CellChatDB, CellPhoneDB; PMID 32434929]
NRXN3 (Neurexin-3) acts on CLSTN3 [CellChatDB, CellPhoneDB; PMID 32434929]

Intercellular roles and location: adhesion, cell adhesion, cell surface, cell surface ligand, intracellular, plasma membrane transmembrane, receptor, transmembrane